# Prochlorperazine mesilate (JAN)
KEGG drug D02022
Also called: Prochlorperazine dimethanesulfonate; Novamin (TN)

## Properties
  Formula: C20H24ClN3S. (CH4SO3)2
  Exact mass: 565.1142
  Mol weight: 566.16

## Efficacy
  Antipsychotic, Dopamine D2 receptor antagonist

## Targets
  DRD2

## Pathways of the targets
  Neuroactive ligand-receptor interaction (hsa04080)
  Dopaminergic synapse (hsa04728)

## Class
  Neuropsychiatric agent
  DG01478  Dopamine antagonist
  DG01474  Dopamine D2-receptor antagonist
  DG03200  Antipsychotic agent
  DG01905  Phenothiazine antipsychotics

## Classification
  Anatomical Therapeutic Chemical (ATC) classification > N NERVOUS SYSTEM > N05 PSYCHOLEPTICS > N05A ANTIPSYCHOTICS > N05AB Phenothiazines with piperazine structure > N05AB04 Prochlorperazine
  USP drug classification > Antiemetics > Antiemetics, Other > Prochlorperazine
  USP drug classification > Antipsychotics > 1st Generation/Typical > Prochlorperazine
  Therapeutic category of drugs in Japan > 1  Agents affecting nervous system and sensory organs > 11  Agents affecting central nervous system > 117  Psychotropics > 1172  Phenothiazines
  Drug groups > Neuropsychiatric agent > DG01478  Dopamine antagonist > DG01474  Dopamine D2-receptor antagonist > DG00876  Prochlorperazine
  Drug groups > Neuropsychiatric agent > DG03200  Antipsychotic agent > DG01905  Phenothiazine antipsychotics > DG00876  Prochlorperazine
  Target-based classification of drugs > G Protein-coupled receptors > Rhodopsin family > Dopamine > DRD2

## Comment
  Phenothiazine derivative
  Same as: C13524
  Therapeutic category: 1172
  ATC code: N05AB04
  Chemical structure group: DG00876
  Product (DG00876): D00493<US> D00479<JP/US> D02022<JP> D02609<US>

## Cross-references
  CAS: 51888-09-6
  PubChem: 7849084
  ChEBI: 34932
  LigandBox: D02022
  J-GLOBAL: J299.340F
